Automatic matches of the figure's words to Homo sapiens gene names (unchecked): CYP21A2, CYP11B2, CYP17A1, HSD17B3, AN, SRD5A1
Automatic matches of the figure's words to Mus musculus gene names (unchecked): Pd, Cyp11b2, Cyp17a1, Pt, thf, Hsd17b3, Srd5a1

Caption: Adrenal steroidogenesis and main corresponding urine steroid metabolites. Steroidogenesis pathway is represented in the center of the figure and the main urine steroid metabolites on the sides of the picture. CYP, Cytochrome P450; HSD, hydroxysteroid dehydrogenase; 5-PD, pregnenediol; PD, pregnandiol; THDOC, tetrahydrodeoxycorticosterone; THA, tetrahydro-11-dehydrocorticosterone; THB, tetrahydrocorticosterone; THALDO, tetrahydroaldosterone; 5-PT, pregenetriol; PT, pregnanetriol; THS, tetrahydro-11-deoxycortisol; THF, tetrahydrocortisol; Et, etiocholanolone; THE, tetrahydrocortisone; DHEA, dehydroepiandrosterone; An, androsterone; Etio, Etiocholanolone.
Paper: Future Directions in Diagnosis, Prognosis and Disease Monitoring of Adrenocortical Carcinoma: Novel Non-Invasive Biomarkers. Yuling Cheng, et al. Front Endocrinol (Lausanne). 2021;12:811293. PMC8844185, F3
Pathway figure: Future Directions in Diagnosis, Prognosis and Disease Monitoring of Adrenocortical Carcinoma: Novel Non-Invasive Biomarkers
